A compound

Properties:
* Formula: C16H20N2O
* Exact mass: 256.1576
* Mol weight: 256.34

Name of this compound: Huperzine B
KEGG compound C09866

Cross-references:
* CAS: 103548-82-9
* PubChem: 12052
* ChEBI: 5770
* KNApSAcK: C00001939
* PDB-CCD: HUB[PDBj]
* J-GLOBAL: J128.586F
